Caption: The hippocampus forms a unidirectional network with input arising from the entorhinal cortex that forms synaptic connections with the dentate gyrus (DG) via the perforant path (PP). Axons from DG project to CA3 pyramidal neurons via the mossy fibres pathway (MF). Axons from CA3 project to CA1 pyramidal neurons via the Schaeffer collateral pathway (SC). These CA1 neurons in turn send the main output back to the entorhinal cortex. CA3 and CA1 neurons can also receive input directly from the perforant path.
Paper: Presenilins in Synaptic Function and Disease. Angela Ho, et al. Trends Mol Med. ;17(11):617-624. PMC3205282, F1
Pathway figure: Presenilins in Synaptic Function and Disease
